MNXR159071: Acetyl CoA C acyltransferase cis cis tetradec 5 8 dienoyl CoA

Reaction: 3-oxo-(7Z,10Z)-hexadecadienoyl-CoA (MNXM1091884) + CoA (MNXM727276) = Cis cis tetradec 5 8 dienoyl CoA (MNXM1094266) + acetyl-CoA (MNXM1104266)
Not balanced or not checked.

The same reaction in each source database:
- BiGG KAT30 (Acetyl CoA C acyltransferase cis cis tetradec 5 8 dienoyl CoA): Acetyl-CoA + Cis cis tetradec 5 8 dienoyl CoA = Coenzyme A + 3-oxo-(7Z,10Z)-hexadecadienoyl-CoA
